Relations of Homo sapiens GFM2 in Comparative Toxicogenomics Database, through Pathway Commons

GFM2 is affected by 4,4'-sulfonyldiphenol [PMID 31945527]; Bisphenol B [PMID 34186270]; Resveratrol [PMID 23557933]; acrylamide [PMID 32763439]; atrazine [PMID 22378314]; bisphenol A [PMID 25047013, 25181051]; cadmium atom [PMID 35301059]; cannabidiol [PMID 34122009]; dicrotophos [PMID 28302478]; formaldehyde [PMID 23649840]; hydrogen peroxide [PMID 18951874]; ivermectin [PMID 32959892]; methylmercury chloride [PMID 23458150, 28001369]; sunitinib [PMID 31533062]; valproic acid [PMID 29154799]; vorinostat [PMID 27188386].